MNXR177635: RXN0-2281.c

Reaction: UNKNOWN + a 5-methylaminomethyl-2-selenouridine34 in tRNA = selenophosphate + a 5-[(methylamino)methyl]-2-thiouridine34 in tRNA
Not balanced or not checked.
Compounds:
- UNKNOWN (MNXM1104964; seedM:cpd28297)
- a 5-methylaminomethyl-2-selenouridine34 in tRNA (MNXM19415; metacycM:Mnm5Se2U-containing-tRNAs), C11H16N3O11P2Se*2, charge -1, SMILES [*]OP(=O)([O-])OC[C@H]1O[C@@H](N2C=C(C[NH2+]C)C(=O)NC2=[Se])[C@H](O)[C@@H]1OP(=O)([O-])O[*]
- selenophosphate (MNXM1339; chebi:16144), O3PSe, charge -3, SMILES [O-]P([O-])([O-])=[Se]
- a 5-[(methylamino)methyl]-2-thiouridine34 in tRNA (MNXM147921; metacycM:tRNA-Containing-5MeAminoMe-2-ThioU), C11H16N3O11P2S*2, charge -1, SMILES [*]OP(=O)([O-])OC[C@H]1O[C@@H](N2C=C(C[NH2+]C)C(=O)NC2=S)[C@H](O)[C@@H]1OP(=O)([O-])O[*]

The same reaction in each source database:
- ModelSEED rxn26010 (RXN0-2281.c): Selenophosphate + tRNA-Containing-5MeAminoMe-2-ThioU = Mnm5Se2U-containing-tRNAs + UNKNOWN
